Complex: PET (PIWI-EXD1-Tdrd12) complex
Organism: Mus musculus
Source: CORUM 5.0

Subunits:
- Exd1
- Piwil2
- Tdrd12